Adipogenesis
Organism: Danio rerio. WikiPathways WP1331.
This pathway was inferred from Homo sapiens pathway WP236(r28133)] with a 63% conversion rate.
Classified as: signaling pathway pertinent to development

The different classess of factors involved in adipogenesis are shown. Adipogenesis is the process by which fat cells differentiate from predadipocytes to adipocytes (fat cells). Adipose tissue, composed of white and brown adipose tissue, is composed of adipocytes. This pathway is primarily studied to understand factors that contribute to obesity and diabetes. Transcriptional and hormonal regulators of adipocyte formation are indicated.


Also drawn, without a connecting line: DLK1; ins; cebpa; mef2a (mef2aa); gtf3aa; gata2a; igf1; cebpb; MEF2B (borcs8); fas; GATA3; nr3c1; cebpd; mef2cb; SLC2A4; gata4; GH1; pparab; mef2d; LOC100001938 (plin1); wnt1; TGFB1 (tgfb1a); pparg; srebf1; LPL (lpla); wnt5b; PRLR; ppardb; mbnl1; ppargc1al; wnt10b; rxraa; ncoa1; UCP1; NDN; RXRG; nr2f1a; LIPE; RARA; roraa; nr1h3; NRIP1; creb1 (creb1a); ncor1; ncor2; LEP (lepa); LOC559281 (irs1); adipoql (adipoqb); IRS2; IL6; IRS3L; TNF; IRS4; bmp1a; FOXO1A; cntfr; LOC567485; stat1a; LIF; RETN; bmp2b; FOXC2; LIFR; e2f4; STAT2; mif; zgc:109940 (cfd); zgc:153939 (bmp3); il6st; rbl1; stat3; MIXL1; adfp (plin2); si:ch211-134j6.3 (gdf10a); OSM; LOC557385; STAT5A; CDKN1A; ADPN; socs1 (socs1a); bmp4; ctnnb1; rb1; STAT5B; serpine1; agt; SOCS3; smad3b; LOC566983 (stat6); ptgisl; PBEF1; zgc:76966 (trib3); LOC100006043 (klf5a); ASIP; LOC560032 (dvl1b); hif1ab; scdb; LOC797300; copeb (klf6a); DDIT3; hnf1a; cugbp1 (celf1); sp1; zgc:123260 (bscl2); KLF7 (klf7a); ncoa2; frzb; TWIST1; GADD45A (gadd45ab); lmna; zgc:111859 (klf15); FZD1; ahr1b; cyp26a1; SFRP4; GADD45B (gadd45ba); AGPAT2; C10orf70; cyp26c1; HMGA1; zmpste24; egr2b; wwtr1; pck1; ID3; lpin1 (lpin1a); LOC565310 (ebf1a); zgc:77867 (pck2); LOC558422 (lpin2); epas1 (epas1b); LPIN3

Genes and proteins (107): igf1, ptgis, ppardb, creb1a, mixl1, gh1, id3, wnt10b, stat5a, stat5b, dlk1, nr3c1, ddit3, cebpb, cyp26a1, cyp26c1, rxraa, nr1h3, lpla, srebf1, fas, rbl1, gata3, gata2a, pparg, mef2aa, borcs8, mef2cb, mef2d, mif, tgfb1a, serpine1, scdb, lepa, cfd, gtf3aa, rb1, LOC557385, adipoqb, plin2, agt, cdkn1a, LOC567485, sp1, plin1, il6, gadd45ab, gadd45ba, cebpd, bmp1a, bmp2b, bmp3, bmp4, foxo1a, klf5a, ppargc1a, ncoa1, ncoa2, pparab, stat3, stat2, stat1a, stat6, socs1a, cntfr, il6st, mbnl1, osm, ctnnb1, ucp1, wnt5b, wnt1, smad3b, fzd1, dvl1b, hnf1a, frzb, ins, LOC797300, trib3, gata4, nr2f1a, roraa, celf1, hif1ab, klf6a, klf7a, ncor1, ncor2, klf15, egr2b, ebf1a, epas1b, ahr1b, wwtr1, gdf10a, irs1, bscl2, lmna, agpat2, zmpste24, lpin1a, lpin2, pck1, pck2, cebpa, e2f4

Diagram labels: Preadipocyte; Differentiated adipocyte; Fully Differentiated Adipocyte Markers; Inhibitors of Preadipocyte to Adipocyte Transition; Growth Factors/Hormones; Transcription Factors/Modulators; Insulin Action Genes; Adipocyte Secretory Products; Miscellaneous; Possible Lipodystrophy Genes
References:
- Rosen ED et al. (2000) Molecular regulation of adipogenesis. Annu Rev Cell Dev Biol. PMID 11031233